MNXR176905: S-adenosyl-L-methionine:hydroxyisoflavone 7-O-methyltransferase

Reaction: S-adenosyl-L-homocysteine (MNXM1102167) + H(+) (MNXM1) + 7-methoxyisoflavones (MNXM738196) = S-adenosyl-L-methionine (MNXM1363767) + 7-hydroxyisoflavones (MNXM734635)
Mass and charge balanced.
Compounds:
- S-adenosyl-L-homocysteine (MNXM1102167; chebi:57856), C14H20N6O5S, charge 0, SMILES NC1=NC=NC2=C1N=CN2[C@@H]1O[C@H](CSCC[C@H]([NH3+])C(=O)[O-])[C@@H](O)[C@H]1O
- H(+) (MNXM1; mnx:PROTON), H, charge 1, SMILES [H+]
- 7-methoxyisoflavones (MNXM738196; seedM:cpd22211), C16H6O3*8, charge 0, SMILES [*]C1=CC(C2C(=O)C3=C([*])C([*])=C(OC)C([*])=C3OC2[*])=C([*])C([*])=C1[*]
- S-adenosyl-L-methionine (MNXM1363767; chebi:59789), C15H23N6O5S, charge 1, SMILES C[S+](CC[C@H]([NH3+])C(=O)[O-])C[C@H]1O[C@@H](N2C=NC3=C2N=CN=C3N)[C@H](O)[C@@H]1O
- 7-hydroxyisoflavones (MNXM734635; seedM:cpd22209), C15H4O3*8, charge 0, SMILES [*]C1=CC(C2C(=O)C3=C([*])C([*])=C(O)C([*])=C3OC2[*])=C([*])C([*])=C1[*]
EC numbers: 2.1.1.150 (isoflavone 7-O-methyltransferase)

The same reaction in each source database:
- ModelSEED rxn24139 (S-adenosyl-L-methionine:hydroxyisoflavone 7-O-methyltransferase; RXN-6241.c; isoflavone 7-O-methyltransferase): S-Adenosyl-L-methionine + 7-hydroxyisoflavones = S-Adenosyl-homocysteine + H+ + 7-methoxyisoflavones
